dihydrokavain
Homo sapiens, Comparative Toxicogenomics Database, MeSH C113859

Dihydrokavain results in decreased activity of protein:
- CES1 (PMID 35278473)

Interactions in context:
- dihydrokavain inhibits the reaction [[CES1 protein results in increased metabolism of Oseltamivir] which results in increased abundance of oseltamivir carboxylate] (PMID 35278473)
